# IPO9
Organism: Homo sapiens
Identifier: Q96P70
Protein name: Importin-9

Regulation collected from pathway and interaction resources:
ATM (Serine-protein kinase ATM) activates IPO9 [SIGNOR; PMID 26943034]
AR (Androgen receptor) regulates transcription of IPO9 [HTRIdb; PMID 20610535]

Intercellular roles and location: intracellular